RO5166017
Rattus norvegicus, Comparative Toxicogenomics Database, MeSH C583451

RO5166017 results in increased activity of protein:
- Taar1 (PMID 28123023)

Effects on cell and tissue processes:
- RO5166017 results in decreased behavioral response to cocaine, in Ventral Tegmental Area (PMID 28123023)
- RO5166017 results in decreased behavioral response to cocaine, in Prefrontal Cortex (PMID 28123023)
- RO5166017 results in decreased behavioral response to cocaine, in Nucleus Accumbens (PMID 28123023)
